EC 1.1.1.25: shikimate dehydrogenase (NADP+) (BRENDA) (part 5 of 6)
Reaction: shikimate + NADP+ = 3-dehydroshikimate + NADPH + H+

Hyskova, V.; Pliskova, V.; Cerveny, V.; Ryslava, H. NADP-dependent enzymes are involved in response to salt and hypoosmotic stress in cucumber plants (2017), Gen. Physiol. Biophys., 36, 247-258 .
Organisms: Cucumis sativus
Protein: A0A0A0LQ48
Cofactors: NADPH
Expression: down-regulated (immediately following application of hypoosmotic stress, the activity of the enzyme in leaves decreases compared to plants grown in soil. After 3 days, a defense response appears in the form of substantially (2.3fold) increased specific activities in hypoosmotically stressed leaves); up-regulated (immediately following application of hypoosmotic stress, the activity of the enzyme in leaves decreases compared to plants grown in soil. After 3 days, a defense response appears in the form of substantially (2.3fold) increased specific activities in hypoosmotically stressed leaves)
Source tissue: leaf; root
pH optimum: 7.8 (assay at)
Temperature optimum: 20 °C (assay at)
Names used: NADP-shikimate dehydrogenase; SDH

Wang, K.; Zhu, M.; Tang, Y.; Liu, J.; Yan, F.; Yu, Z.; Zhu, J. Integration of virtual screening and susceptibility test to discover active-site subpocket-specific biogenic inhibitors of Helicobacter pylori shikimate dehydrogenase (2019), Int. Microbiol., 22, 69-80 .
Organisms: Helicobacter pylori
Protein: aroE (Q56S04)
Natural substrates and products: shikimate + NADP+ <=> 3-dehydroshikimate + NADPH + H+
Cofactors: NADP+; NADPH
Inhibitors (-): (3E)-3-[2-(4-bromophenyl)hydrazinylidene]piperidine-2,4,6-trione; (4Z)-4-[2-(3-hydroxyphenyl)triazan-1-ylidene]-5-methyl-2-[(piperidin-1-yl)methyl]-2,4-dihydro-3H-pyrazol-3-one; (azepan-1-yl)(3-methyl-4,5-dinitrophenyl)methanone; 2,5-dimethyl-1,4-phenylene bis(trifluoroacetate); 2-(3,4-dihydroxyphenyl)-3,4-dihydro-2H-1-benzopyran-3,5,7-triol; 2-(3,4-dihydroxyphenyl)-5,7-dihydroxy-4-oxo-4H-1-benzopyran-3-yl 6-deoxy-alpha-L-mannopyranoside; 2-(3,4-dihydroxyphenyl)ethyl 6-O-[(2E)-3-(3,4-dihydroxyphenyl)prop-2-enoyl]-beta-D-glucopyranoside; 3,3,3-trifluoro-N-(2-nitrophenyl)-2-(trifluoromethyl)propanamide; 3,5,7-trihydroxy-3'-(4-hydroxy-3-methoxyphenyl)-2'-(hydroxymethyl)-2,3,3',4'-tetrahydro-2'H,4H-[2,6'-bi-1-benzopyran]-4-one; 3,5-dihydroxy-4-methylbenzoic acid; 3-(3,4-dihydroxyphenyl)-2-[[(2E)-3-(3,4-dihydroxyphenyl)prop-2-enoyl]oxy]propanoic acid; 3-(4-hydroxyphenyl)-4-oxo-4H-1-benzopyran-7-yl hexopyranosiduronic acid; 3-hydroxy-4-(methoxycarbonyl)-2,5-dimethylphenyl 3-formyl-2,4-dihydroxy-6-methylbenzoate; 3-[[(2E)-3-(3,4-dihydroxyphenyl)prop-2-enoyl]oxy]-1,4,5-trihydroxycyclohexane-1-carboxylic acid; 4,4'-methylenebis(2,6-dibromo-3,5-dihydroxybenzoic acid); 4-hydroxy-6-methyl-2-oxo-1-(2-phenylethyl)-1,2-dihydropyridine-3-carbaldehyde; 4-[[(E)-(2-ethoxy-6-methyl-4-oxo-2H-1-benzopyran-3(4H)-ylidene)methyl]amino]-2-hydroxybenzoic acid; 5-(6-hydroxy-1-benzofuran-2-yl)-2-[(1E)-3-methylbut-1-en-1-yl]benzene-1,3-diol; 5-[[5-(4-chlorophenyl)furan-2-yl]methylidene]-2,2-dimethyl-1,3-dioxane-4,6-dione; integrated virtual screening/molecular docking-based virtual screening, and antibacterial test for identification of enzyme inhibitors, screening of ZINC database. The HpSDH active site prefers to accommodate amphipathic and polar inhibitors that consist of an aromatic core as well as a number of oxygen-rich polar/charged substituents such as hydroxyl, carbonyl, and carboxyl groups. Subpockets 1- and 2-specific inhibitors exhibit a generally higher activity than subpocket 3-specific inhibitors. Molecular dynamics simulations revealed an intense nonbonded network of hydrogen bonds, Pi-Pi stacking, and van der Waals contacts at the tightly packed complex interfaces of active-site subpockets with their cognate inhibitors, conferring strong stability and specificity to these complex systems. Binding energetic analysis demonstrates that the identified potent inhibitors can target their cognate subpockets with an effective selectivity over noncognate ones. Determination of MIC values of the compounds against Helicobacter strains ATCC43504 and ATCC700392, and structural and energetic analysis of subpocket-inhibitor interactions, overview
Function: metabolism (shikimate dehydrogenase (HpSDH) is a key enzyme in the shikimate pathway of Helicobacter pylori, which catalyzes the NADPH-dependent reversible reduction of 3-dehydroshikimate to shikimate); analysis of the catalytic active site in the crystal structure of HpSDH in complex with its substrate NADPH and product shikimate. The site can be divided into three spatially separated subpockets that separately correspond to the binding regions of shikimate, NADPH dihydronicotinamide moiety, and NADPH adenine moiety
Subunits: the active subpocket 1 is formed by residues Val8, Ser16, Ser18, Asn63, Val64, Thr65, Lys69, Asn90, Asp105, and Gln237, subpocket 2 by residues Asp105, Ser129, Ala179, Thr180, Ser181, Leu184, Leu208, Tyr210, Gly230, Met233, and Leu234, and subpocket 3 by residues Gly125, Ala126, Gly127, Asn148, Arg149, Ser150, Thr180, Ser181, Ala182, and Pro189
Names used: AroE; HpSDH

Skariyachan, S.; Manjunath, M.; Bachappanavar, N. Screening of potential lead molecules against prioritised targets of multi-drug-resistant-Acinetobacter baumannii - insights from molecular docking, molecular dynamic simulations and in vitro assays (2019), J. Biomol. Struct. Dyn., 37, 1146-1169 .
Organisms: Acinetobacter baumannii
Protein: ten clinical isolates, multi-drug resistant lines
Natural substrates and products: shikimate + NADP+ <=> 3-dehydroshikimate + NADPH + H+
Cofactors: NADP+; NADPH
Inhibitors (-): ajmalicine ((19alpha)-16,17-didehydro-19-methyloxayohimban-16-carboxylic acid methyl ester, from Rauwolfia serpentina leaves and roots, interacting residues are Asp131 and Arg130); limonin (7,16-dioxo-7,16-dideoxylimondiol, from Citrus sp. fruits, interacting residues are Thr75, Thr78, Val71, Gln101, and Pro103); ten clinical isolates of Acinetobacter baumannii are used for inhibitor screening. Ajmalicine, strictamin, and limonin exhibit promising binding towards multiple drug targets of Acinetobacter baumannii in comparison with the binding between standard drugs and their targets. The tested isolates exhibit resistance to antibiotics clinafloxacin, imipenem and polymyxin-E, and the herbal preparations (crude extracts) demonstrate a significant antibacterial potential. Docking study and molecular dynamic simulations, model refinement and validation, overview. Acinetobacter baumannii exhibits resistance to a broad range of antibiotics due to the presence of a protective capsule, lipopolysaccharide, AbaR resistance islands, OmpA, efflux pumps, biofilms formation, and other mechanisms. Evaluation of drug targets in Acinetobacter baumannii. The toxicity prediction for ajmalicine (Rauvolfia serpentina) and strictamin (Alstonia scholaris) are predicted to be non-carcinogenic in both mouse and rat models making them potential leads; strictamin (akuammilan-17-oic acid methyl ester, from Alstonia scholaris leaves, interacting residues are Tyr129, Gln126, and Leu125)
Function: metabolism (shikimate dehydrogenase is one of the enzymes involved in the initial steps of the biosynthesis of amino acids such as histidine, tryptophan, tyrosine, phenylalanine, lysine, and aspartic acid); three-dimensional stucture homology modelling (PMDB ID PM0080741), model refinement and validation, overview
Application: drug development (the enzyme is a target for drug development required for Acinetobacter baumannii, a member of ESKAPE pathogens, that has emerged as an extreme drug-resistant bacterium towards most of the current generation. Acinetobacter baumannii demonstrates resistance to nearly all major classes of antibiotics, including broad-spectrum penicillins, carbapenems, cephalosporins, fluoroquinolones, aminoglycosides, tetracyclines, chloramphenicol, and colistin, especially polymixin, creating a public health threat worldwide)
Names used: AroE; HpSDH

Punkvang, A.; Kamsri, P.; Mulholland, A.; Spencer, J.; Hannongbua, S.; Pungpo, P. Simulations of shikimate dehydrogenase from Mycobacterium tuberculosis in complex with 3-dehydroshikimate and NADPH suggest strategies for MtbSDH inhibition (2019), J. Chem. Inf. Model., 59, 1422-1433 .
Organisms: Mycobacterium tuberculosis, no activity in Homo sapiens
Protein: A0A045GU47 [Mycobacterium tuberculosis]
Natural substrates and products: shikimate + NADP+ <=> 3-dehydroshikimate + NADPH + H+ [Mycobacterium tuberculosis]
Cofactors: NADP+ [Mycobacterium tuberculosis]; NADPH (enzyme MtbSDH utilizes NADPH in the proS form, binding structure, overview) [Mycobacterium tuberculosis]
Inhibitors (-): simulations of shikimate dehydrogenase from Mycobacterium tuberculosis in complex with 3-dehydroshikimate and NADPH for MtbSDH inhibition strategy, overview. Rational design of hybrid MtbSDH inhibitors able to bind in both the substrate (DHS) and cofactor (NADPH) pockets [Mycobacterium tuberculosis]
Function: metabolism (the enzyme is active in the shikimic acid pathway, which is present in bacteria, fungi, plants and in certain apicomplexan parasites but is absent from humans, pathway overview) [Mycobacterium tuberculosis]; molecular docking calculations and molecular dynamics (MD) simulations for enzyme-substrate interaction and binding structure analysis, model of DHS/NADPH/MtbSDH ternary complex, wild-type and mutant enzymes, detailed overview. Lys69 plays a dual role, in positioning NADPH and in catalysis. Asp105 plays a crucial role in positioning both the epsilon-amino group of Lys69 and nicotinamide ring of NADPH for MtbSDH catalysis but makes no direct contribution to DHS binding. Ala213 is the selection key for NADPH binding with the nicotinamide ring in the proS, rather than proR, conformation in the MtbSDH complex. Residues Ser18, Thr65, Lys69, Gln243, and Gln247 forming hydrogen bonds to 3-dehydroshikimate (DHS) [Mycobacterium tuberculosis]; physiological function (shikimate dehydrogenase (SDH) from Mycobacterium tuberculosis (MtbSDH), encoded by the aroE gene, is essential for viability of Mycobacterium tuberculosis) [Mycobacterium tuberculosis]
Variants: A213L (site-directed mutagenesis, analysis of substrate and cofactor binding compared to wild-type enzyme) [Mycobacterium tuberculosis]; D105N (site-directed mutagenesis, analysis of substrate and cofactor binding compared to wild-type enzyme) [Mycobacterium tuberculosis]; K69A (site-directed mutagenesis, analysis of substrate and cofactor binding compared to wild-type enzyme) [Mycobacterium tuberculosis]
Subunits: the overall structure of SDH comprises two alpha/beta domains linked centrally by two alpha-helices. A deep groove between these two domains contains the active site for the binding of substrate and cofactor [Mycobacterium tuberculosis]
Application: drug development (the enzyme is a promising target for antituberculosis agent development) [Mycobacterium tuberculosis]
Names used: AroE [Mycobacterium tuberculosis]; MtbSDH [Mycobacterium tuberculosis]; SDH [Mycobacterium tuberculosis]

Diaz-Quiroz, D.C.; Cardona-Felix, C.S.; Viveros-Ceballos, J.L.; Reyes-Gonzalez, M.A.; Bolivar, F.; Ordonez, M.; Escalante, A. Synthesis, biological activity and molecular modelling studies of shikimic acid derivatives as inhibitors of the shikimate dehydrogenase enzyme of Escherichia coli (2018), J. Enzyme Inhib. Med. Chem., 33, 397-404 .
Organisms: Escherichia coli
Protein: aroE (P15770)
Natural substrates and products: shikimate + NADP+ <=> 3-dehydroshikimate + NADPH + H+
Cofactors: NADP+; NADPH
Inhibitors (-): (3R,3'R,4S,4'S,5R,5'R)-N,N'-(butane-1,4-diyl)bis(3,4,5-trihydroxycyclohex-1-ene-1-carboxamide); (3R,3'R,4S,4'S,5R,5'R)-N,N'-(ethane-1,2-diyl)bis(3,4,5-trihydroxycyclohex-1-ene-1-carboxamide); (3R,3'R,4S,4'S,5R,5'R)-N,N'-(propane-1,3-diyl)bis(3,4,5-trihydroxycyclohex-1-ene-1-carboxamide); (3R,4S,5R)-3,4,5-trihydroxy-N-(3-hydroxypropyl)cyclohex-1-ene-1-carboxamide; (3R,4S,5R)-3,4,5-trihydroxy-N-(4-hydroxybutyl)cyclohex-1-ene-1-carboxamide; (3R,4S,5R)-3,4,5-trihydroxy-N-(5-hydroxypentyl)cyclohex-1-ene-1-carboxamide; (3R,4S,5R)-3,4,5-trihydroxy-N-(6-hydroxyhexyl)cyclohex-1-ene-1-carboxamide; (3R,4S,5R)-3,4,5-tri[(tert-butyldimethylsilyl)oxy]cyclohex-1-enecarboxylic acid; synthesis, biological activity and molecular modelling studies of shikimic acid derivatives as inhibitors of the shikimate dehydrogenase enzyme of Escherichia coli, evaluation for in vitro SDH inhibition and antibacterial activity against Escherichia coli, molecular docking studies, overview. All tested compounds are mixed-type inhibitors, diamide derivatives display more inhibitory activity than synthesised monoamides
Ki: inhibition kinetics, determination of MIC values; 0.4 mM for (3R,3'R,4S,4'S,5R,5'R)-N,N'-(propane-1,3-diyl)bis(3,4,5-trihydroxycyclohex-1-ene-1-carboxamide) (potassium phosphate buffer, pH 7.5, 25°C, cofactor NADPH); 0.416 mM for (3R,3'R,4S,4'S,5R,5'R)-N,N'-(ethane-1,2-diyl)bis(3,4,5-trihydroxycyclohex-1-ene-1-carboxamide) (25°potassium phosphate buffer, pH 7.5, 25°C, cofactor NADPH); 0.458 mM for (3R,3'R,4S,4'S,5R,5'R)-N,N'-(butane-1,4-diyl)bis(3,4,5-trihydroxycyclohex-1-ene-1-carboxamide) (potassium phosphate buffer, pH 7.5, 25°C, cofactor NADPH); 0.587 mM for (3R,4S,5R)-3,4,5-trihydroxy-N-(6-hydroxyhexyl)cyclohex-1-ene-1-carboxamide (potassium phosphate buffer, pH 7.5, 25°C, cofactor NADPH); 0.642 mM for (3R,4S,5R)-3,4,5-trihydroxy-N-(5-hydroxypentyl)cyclohex-1-ene-1-carboxamide (potassium phosphate buffer, pH 7.5, 25°C, cofactor NADPH); 0.717 mM for (3R,4S,5R)-3,4,5-trihydroxy-N-(4-hydroxybutyl)cyclohex-1-ene-1-carboxamide (potassium phosphate buffer, pH 7.5, 25°C, cofactor NADPH); 0.733 mM for (3R,4S,5R)-3,4,5-trihydroxy-N-(3-hydroxypropyl)cyclohex-1-ene-1-carboxamide (potassium phosphate buffer, pH 7.5, 25°C, cofactor NADPH)
IC50: 0.588 mM for (3R,3'R,4S,4'S,5R,5'R)-N,N'-(ethane-1,2-diyl)bis(3,4,5-trihydroxycyclohex-1-ene-1-carboxamide) (potassium phosphate buffer, pH 7.5, 25°C, cofactor NADPH); 0.589 mM for (3R,3'R,4S,4'S,5R,5'R)-N,N'-(propane-1,3-diyl)bis(3,4,5-trihydroxycyclohex-1-ene-1-carboxamide) (potassium phosphate buffer, pH 7.5, 25°C, cofactor NADPH); 0.652 mM for (3R,3'R,4S,4'S,5R,5'R)-N,N'-(butane-1,4-diyl)bis(3,4,5-trihydroxycyclohex-1-ene-1-carboxamide) (potassium phosphate buffer, pH 7.5, 25°C, cofactor NADPH); 0.829 mM for (3R,4S,5R)-3,4,5-trihydroxy-N-(6-hydroxyhexyl)cyclohex-1-ene-1-carboxamide (potassium phosphate buffer, pH 7.5, 25°C, cofactor NADPH); 0.882 mM for (3R,4S,5R)-3,4,5-trihydroxy-N-(4-hydroxybutyl)cyclohex-1-ene-1-carboxamide (potassium phosphate buffer, pH 7.5, 25°C, cofactor NADPH); 0.949 mM for (3R,4S,5R)-3,4,5-trihydroxy-N-(3-hydroxypropyl)cyclohex-1-ene-1-carboxamide (potassium phosphate buffer, pH 7.5, 25°C, cofactor NADPH); 0.953 mM for (3R,4S,5R)-3,4,5-trihydroxy-N-(5-hydroxypentyl)cyclohex-1-ene-1-carboxamide (potassium phosphate buffer, pH 7.5, 25°C, cofactor NADPH)
KM: Michaelis-Menten kinetics
pH optimum: 7.5 (assay at, oxidation of NADPH)
Temperature optimum: 25 °C (assay at, oxidation of NADPH)
Cloning: gene aroE, recombinant expression in Escherichia coli strain JM101
Names used: AroE; EcSDH; SDH

Garcia, S.; Flores, N.; De Anda, R.; Hernandez, G.; Gosset, G.; Bolivar, F.; Escalante, A. The role of the ydiB gene, which encodes quinate/shikimate dehydrogenase, in the production of quinic, dehydroshikimic and shikimic acids in a PTS-strain of Escherichia coli (2017), J. Mol. Microbiol. Biotechnol., 27, 11-21 .
Organisms: Escherichia coli, Escherichia coli PB12
Protein: ydiB (P0A6D5) [Escherichia coli, Escherichia coli PB12]
Natural substrates and products: L-quinate + NAD+ <=> 3-dehydroquinate + NADH + H+ [Escherichia coli, Escherichia coli PB12]; shikimate + NAD+ <=> 3-dehydroshikimate + NADH + H+ [Escherichia coli, Escherichia coli PB12]
Cofactors: NAD+ [Escherichia coli]; NADH [Escherichia coli]
Function: evolution (Escherichia coli constitutively expresses two shikimate dehydrogenase paralogues, AroE and the NAD+ -dependent enzyme quinate/shikimate dehydrogenase (YdiB), sharing 25% sequence identity. While AroE is NADP+-dependent, YdiB uses NADP+ or NAD+. Contrary to AroE, YdiB displays a clear activity on quinate, with either NADP+ or NAD+ as a cofactor in addition to shikimate) [Escherichia coli]; malfunction (in the ydiB knockout mutant, QA production is 6.17% relative to SA (mol/mol), indicating that the inactivation of ydiB is a suitable strategy to reduce QA production below 10% (mol/mol) relative to SA in culture fermentations for SA production. The inactivation of ydiB in Escherichia coli strain PB12.SA22 and the reduction in QA production support the role of YdiB in the synthesis of this compound from DHQ. In the absence of YdiB, the DHS concentration detected in supernatant cultures is maintained relatively constant during the stationary phase) [Escherichia coli]
Source tissue: Escherichia coli strain PB12.SA22 and the derivatives ydiB- and ydiB+ are evaluated for their ability to produce shikimate (SA), quinate (QA), 3-dehydroshikimate (DHS), and 3-dehydroquinate (DHQ) in batch culture fermentations growing in 1-l fermentors using 500 ml of a mineral broth supplemented with 25 g/l glucose and 15 g/l YE. Biomass and glucose consumption and the production of aromatic intermediates of the SA pathway, SA, QA, DHQ, and DHS are determined for all derivatives, overview. The highest production of DHQ and DHS is 0.07 and 0.074 g/l, respectively. SA and QA are produced during the early exponential stage, as these compounds are detected during the first 5 h of cultivation (SA = 0.49 g/l and QA = 0.38 g/l, respectively). In the stationary stage and until 20 h of cultivation, this strain consumes the remaining residual glucose. From this time until the end of fermentation, the supernatant concentration of detected SA shows no significant changes, reaching 8.2 g/l by the end of fermentation (50 h), whereas the final QA concentration is 1.52 g/l [Escherichia coli]
Variants: ydiB-encoded enzyme knockout in Escherichia coli strain PB12 [Escherichia coli]
Cloning: gene ydiB, the ydiB gene is cloned into plasmid pTOPO aroB aroE, resulting in the pTOPO ydiB aroB aroE derivative, enzyme overexpression in Escherichia coli strain PB12, quantitative RT-PCR analysis, coexpression of plasmid pTOPO aroB aroE and pJLB aroG fbr tktA and the cultivation of this derivative in Escherichia coli strain PB12.SA2 resulting in very high level expression of gene ydiB during exponential and stationary growth stages [Escherichia coli]
Names used: NAD+-dependent enzyme quinate/shikimate dehydrogenase [Escherichia coli]; quinate/shikimate dehydrogenase [Escherichia coli]; YdiB [Escherichia coli]

Gritsunov, A.; Peek, J.; Diaz Caballero, J.; Guttman, D.; Christendat, D. Structural and biochemical approaches uncover multiple evolutionary trajectories of plant quinate dehydrogenases (2018), Plant J., 95, 812-822 .
Organisms: Arabidopsis thaliana
Protein: EMB3004 (Q9SQT8)
Natural substrates and products: shikimate + NADP+ <=> 3-dehydroshikimate + NADPH + H+
Substrates and products: L-quinate + NADP+ <=> 3-dehydroquinate + NADPH + H+ (activity of T381 enzyme mutants, not of wild-type enzyme, see also EC 1.1.1.282)
Cofactors: NADP+; NADPH
KM: Michaelis-Menten kinetics; 0.548 mM for shikimate (pH and temperature not specified in the publication, mutant S338G); 0.604 mM for shikimate (pH and temperature not specified in the publication, wild-type enzyme); 0.882 mM for shikimate (pH and temperature not specified in the publication, mutant S338G/T381G); 1.539 mM for shikimate (pH and temperature not specified in the publication, mutant T381S); 1.613 mM for shikimate (pH and temperature not specified in the publication, mutant T381G); 2.512 mM for shikimate (pH and temperature not specified in the publication, mutant T381A); 3.33 mM for L-quinate (pH and temperature not specified in the publication, mutant T381G); 4.075 mM for L-quinate (pH and temperature not specified in the publication, mutant S338G/T381G); 4.485 mM for L-quinate (pH and temperature not specified in the publication, mutant T381S); 5.135 mM for L-quinate (pH and temperature not specified in the publication, mutant T381A)
kcat: 0.062 s-1 for L-quinate (pH and temperature not specified in the publication, mutant T381S); 0.113 s-1 for L-quinate (pH and temperature not specified in the publication, mutant T381A); 6.7 s-1 for L-quinate (pH and temperature not specified in the publication, mutant S338G/T381G); 8.8 s-1 for L-quinate (pH and temperature not specified in the publication, mutant T381G); 11.8 s-1 for shikimate (pH and temperature not specified in the publication, mutant T381A); 22 s-1 for shikimate (pH and temperature not specified in the publication, mutant S338G/T381G); 24 s-1 for shikimate (pH and temperature not specified in the publication, mutant T381G); 172 s-1 for shikimate (pH and temperature not specified in the publication, mutant T381S); 427 s-1 for shikimate (pH and temperature not specified in the publication, mutant S338G); 516 s-1 for shikimate (pH and temperature not specified in the publication, wild-type enzyme)
kcat/KM: 0.014 mM-1 s-1 for L-quinate (pH and temperature not specified in the publication, mutant T381S); 0.022 mM-1 s-1 for L-quinate (pH and temperature not specified in the publication, mutant T381A); 1.64 mM-1 s-1 for L-quinate (pH and temperature not specified in the publication, mutant S338G/T381G); 2.64 mM-1 s-1 for L-quinate (pH and temperature not specified in the publication, mutant T381G); 4.7 mM-1 s-1 for shikimate (pH and temperature not specified in the publication, mutant T381A); 14.9 mM-1 s-1 for shikimate (pH and temperature not specified in the publication, mutant T381G); 24.9 mM-1 s-1 for shikimate (pH and temperature not specified in the publication, mutant S338G/T381G); 111.8 mM-1 s-1 for shikimate (pH and temperature not specified in the publication, mutant T381S); 779.2 mM-1 s-1 for shikimate (pH and temperature not specified in the publication, mutant S338G); 854.3 mM-1 s-1 for shikimate (pH and temperature not specified in the publication, wild-type enzyme)
Function: evolution (plant QDHs arose directly from bifunctional dehydroquinate dehydratase-shikimate dehydrogenases (DHQD-SDHs) through different convergent evolutionary events, detailed phylogenetic analysis, overview. Eudicot and conifer QDHs arose early in vascular plant evolution whereas Brassicaceae QDHs emerged late, process of recurrent evolution of QDH. This family of proteins independently evolved NAD+ and NADP+ specificity in eudicots. The acquisition of QDH activity by these proteins is accompanied by the inactivation or functional evolution of the DHQD domain, as verified by enzyme activity assays and as reflected in the loss of key DHQD active site residues); only four amino acid residues likely to contribute to specificity for one substrate instead of the other, namely S336, S338, T381 and Y550, all of which would be in the direct vicinity of the quinate C1-hydroxyl. Amino acid S336 has previously been shown by mutational analysis to be critical for shikimate binding. The size of the amino acid side chain at position 381 is a key determinant of substrate specificity
Variants: absence of the T381 side chain creates sufficient space in the active site to accommodate the quinate C1-hydroxyl. The K385 and D423 catalytic dyad which interacts with C4-OH and participates in proton transfer during the reduction/oxidation of NADP+/NADPH is retained in the T381G mutant; S338G (site-directed mutagenesis, the mutant is not active with quinate like the wild-type); S338G/T381G (site-directed mutagenesis, the double mutant does not show improved enzymatic activity with quinate compared with the T381G mutant); T381A (site-directed mutagenesis, the mutant accepts quinate as a substrate but is much less efficient than the T381G variant); T381G (site-directed mutagenesis, mutant shows increased activity with quinate compared to wild-type, it catalyzes the oxidation of quinate with a turnover rate of 8.8/s and a KM of 3.33 mM); T381S (site-directed mutagenesis, the mutant accepts quinate as a substrate but is much less efficient than the T381G variant)
Crystal structure: analysis of three-dimensional crystal structure of enzyme DHQD-SDH with shikimate bound in the SDH active site, PDB ID 2GPT. Crystallization of T381G mutant bound with quinate
Cloning: expression analysis, phylogenetic analysis
Names used: bifunctional DHQD-SDH/QDH; DHQD-SDH; EMB3004; cf. EC 4.2.1.10; QDH/SDH

Carrington, Y.; Guo, J.; Le, C.H.; Fillo, A.; Kwon, J.; Tran, L.T.; Ehlting, J. Evolution of a secondary metabolic pathway from primary metabolism shikimate and quinate biosynthesis in plants (2018), Plant J., 95, 823-833 .
Organisms: Chlamydomonas reinhardtii, Physcomitrium patens, Pinus taeda, Populus trichocarpa, Rhodopirellula baltica, Selaginella moellendorffii
Natural substrates and products: shikimate + NAD+ <=> 3-dehydroshikimate + NADH + H+ (the enzyme is also active with NAD+) [Populus trichocarpa]; shikimate + NADP+ <=> 3-dehydroshikimate + NADPH + H+ [Chlamydomonas reinhardtii, Pinus taeda, Physcomitrium patens, Populus trichocarpa, Rhodopirellula baltica, Selaginella moellendorffii]
Substrates and products: L-quinate + NADP+ <=> 3-dehydroquinate + NADPH + H+ (activity by only mutant S275G/T318G, not the wild-type enzyme) [Populus trichocarpa]; the wild-type enzyme PoptrSDH1 is highly shikimate-specific, only the S275G/T318G mutant shows activity with quinate [Populus trichocarpa]
Cofactors: NAD+ [Populus trichocarpa]; NADH [Populus trichocarpa]; NADP+ [Chlamydomonas reinhardtii, Pinus taeda, Physcomitrium patens, Populus trichocarpa, Rhodopirellula baltica, Selaginella moellendorffii]; NADPH [Chlamydomonas reinhardtii, Pinus taeda, Physcomitrium patens, Populus trichocarpa, Rhodopirellula baltica, Selaginella moellendorffii]
KM: Michaelis-Menten kinetics [Chlamydomonas reinhardtii, Pinus taeda, Physcomitrium patens, Populus trichocarpa, Rhodopirellula baltica, Selaginella moellendorffii]; 0.101 mM for shikimate (pH and temperature not specified in the publication) [Rhodopirellula baltica]; 0.12 mM for shikimate (pH and temperature not specified in the publication) [Chlamydomonas reinhardtii]; 0.218 mM for shikimate (pH and temperature not specified in the publication) [Pinus taeda]; 0.239 mM for shikimate (pH and temperature not specified in the publication) [Physcomitrium patens]; 0.279 mM for shikimate (pH and temperature not specified in the publication) [Selaginella moellendorffii]; 2.351 mM for L-quinate (mutant S275G/T318G, pH and temperature not specified in the publication) [Populus trichocarpa]
Specific activity: 91 µmol/min/mg (mutant S275G, pH and temperature not specified in the publication) [Populus trichocarpa]; 103 µmol/min/mg (wild-type enzyme, pH and temperature not specified in the publication) [Populus trichocarpa]
Function: evolution (the enzyme belongs to the QDH family, phylogenetic reconstruction of the SDH/QDH gene family across land plants, overview. SDH and QDH belong to the same gene family, which diverged into two phylogenetic clades after a defining gene duplication just prior to the angiosperm/gymnosperm split. Non-seed plants that diverged before this duplication harbour only a single gene of this family. Extant representatives from the chlorophytes (Chlamydomonas reinhardtii), bryophytes (Physcomitrella patens) and lycophytes (Selaginella moellendorfii) encoded almost exclusively SDH activity in vitro. A reconstructed ancestral sequence representing the node just prior to the gene duplication also encoded SDH activity. Quinate dehydrogenase activity was gained only in seed plants following gene duplication. Quinate dehydrogenases of gymnosperms, e.g. Pinus taeda, may be reminiscent of an evolutionary intermediate since they encode equal SDH and QDH activities. The second copy in Pinus taeda maintains specificity for shikimate similar to the activity found in the angiosperm SDH sister clade. The codon for a tyrosine residue within the active site displays a signature of positive selection at the node defining the QDH clade, where it changed to a glycine. Replacing the tyrosine with a glycine in a highly shikimate-specific angiosperm SDH is sufficient to gain some QDH function. Thus, very few mutations are necessary to facilitate the evolution of QDH genes. The two proteins from Pinus taeda are chosen to represent the post-duplication SDH and QDH clades from gymnosperms. The single-copy genes from Selaginella moellendorffii, Physcomitrella patens and Chlamydomonas reinhardtii are selected to represent the pre-duplication lycopod, bryophyte and green algal clades, respectively. Thr381 is conserved in most members across all SDH clades but was replaced under positive selection by Gly in the branch leading into the seed plant QDH clade) [Chlamydomonas reinhardtii, Pinus taeda, Physcomitrium patens, Populus trichocarpa, Rhodopirellula baltica, Selaginella moellendorffii]; metabolism (link between reactions catalysed by the shikimate pathway enzyme dehydroquinate dehydratase (DQD)/shikimate dehydrogenase (SDH) and quinate dehydrogenase (QDH) involved in quinate metabolism. Shikimate is produced from dehydroquinate via a two-step reaction and subsequently channelled to downstream reactions in the pathway. Quinate is reversibly formed from a side branch of the shikimate pathway from dehydroquinate and may be converted to more structurally complex secondary metabolites or to dehydroquinate to fuel the shikimate pathway) [Chlamydomonas reinhardtii, Pinus taeda, Physcomitrium patens, Populus trichocarpa, Rhodopirellula baltica, Selaginella moellendorffii]
Variants: S275G (site-directed mutagenesis, the mutant shows only slightly reduced maximum activity with shikimate compared with wild-type PoptrSDH1) [Populus trichocarpa]; S275G/T318G (site-directed mutagenesis, the double mutant is well expressed in Escherichia coli and shows bona fide QDH activity besides its original SDH activity, which is severely reduced. Although the Ser275Gly/Thr318Gly double mutant is clearly sufficient to confer gain of activity with quinate, its activity is lower than the QDH activities of PintaQDH and PoptrQDH2 activity) [Populus trichocarpa]; T318G (site-directed mutagenesis, the Thr318Gly mutant yields only a very small amount of enzyme when recombinantly expressed in Escherichia coli) [Populus trichocarpa]
Cloning: gene SDH, phylogenetic analysis [Chlamydomonas reinhardtii, Pinus taeda, Physcomitrium patens, Rhodopirellula baltica, Selaginella moellendorffii]; gene SDH1, phylogenetic analysis [Populus trichocarpa]
Names used: ChlreSDH [Chlamydomonas reinhardtii]; PhypaSDH [Physcomitrium patens]; PintaSDH [Pinus taeda]; PoptrSDH1 [Populus trichocarpa]; RhobaSDH [Rhodopirellula baltica]; SDH [Chlamydomonas reinhardtii, Pinus taeda, Physcomitrium patens, Populus trichocarpa, Rhodopirellula baltica, Selaginella moellendorffii]; SelmoSDH [Selaginella moellendorffii]

Tahara, K.; Nishiguchi, M.; Funke, E.; Miyazawa, S.I.; Miyama, T.; Milkowski, C. Dehydroquinate dehydratase/shikimate dehydrogenases involved in gallate biosynthesis of the aluminum-tolerant tree species Eucalyptus camaldulensis (2020), Planta, 253, 3 .
Organisms: Eucalyptus camaldulensis
Protein: A0A5H2WVH6, A0A5H2WZU5, A0A5H2X4C4
Natural substrates and products: 3-dehydroshikimate + NADP+ <=> gallate + NADPH + H+; shikimate + NADP+ <=> 3-dehydroshikimate + NADPH + H+
Substrates and products: 3-dehydroshikimate + NADPH + H+ <=> shikimate + NADP+; product analysis by GC-MS. No or poor quinate dehydrogenase activity
Cofactors: NADP+; NADP+ (the enzyme shows a clear preference for NADPH/NADP+ over NADH/ NAD+); NADPH; NADPH (the enzyme shows a clear preference for NADPH/NADP+ over NADH/ NAD+)
KM: 0.00438 mM for NADPH (pH 8.5, temperature not specified in the publication); 0.00438 mM for NADPH (pH 8.5, 30°C, EcDQD/SDH2, shikimate formation); 0.0231 mM for NADPH (pH 6.5, 30°C, EcDQD/SDH3, shikimate formation); 0.0326 mM for shikimate (pH 9.0, temperature not specified in the publication); 0.0326 mM for shikimate (pH 9.0, 30°C, EcDQD/SDH1, shikimate oxidation); 0.0415 mM for NADP+ (pH 9.0, temperature not specified in the publication); 0.0415 mM for NADP+ (pH 9.0, 30°C, EcDQD/SDH3, shikimate oxidation); 0.0495 mM for NADPH (pH 6.5, temperature not specified in the publication); 0.0495 mM for NADPH (pH 6.5, 30°C, EcDQD/SDH1, shikimate formation); 0.0565 mM for NADP+ (pH 9.0, temperature not specified in the publication); 0.0565 mM for NADP+ (pH 9.0, 30°C, EcDQD/SDH1, shikimate oxidation); 0.0652 mM for NADP+ (pH 9.0, temperature not specified in the publication); 0.0652 mM for NADP+ (pH 9.0, 30°C, EcDQD/SDH2, shikimate oxidation); 0.322 mM for 3-dehydroshikimate (pH 7.0, 30°C, EcDQD/SDH2, DQD activity); 0.381 mM for 3-dehydroshikimate (pH 6.5, temperature not specified in the publication); 0.381 mM for 3-dehydroshikimate (pH 6.5, 30°C, EcDQD/SDH1, shikimate formation); 0.449 mM for 3-dehydroshikimate (pH 7.0, 30°C, EcDQD/SDH1, DQD activity); 0.878 mM for 3-dehydroshikimate (pH 6.5, temperature not specified in the publication); 0.878 mM for 3-dehydroshikimate (pH 6.5, 30°C, EcDQD/SDH3, shikimate formation); 0.882 mM for 3-dehydroshikimate (pH 7.0, 30°C, EcDQD/SDH3, DQD activity); 2.05 mM for shikimate (pH 9.0, temperature not specified in the publication); 2.05 mM for shikimate (pH 9.0, 30°C, EcDQD/SDH2, shikimate oxidation); 3.64 mM for shikimate (pH 9.0, temperature not specified in the publication); 3.64 mM for shikimate (pH 9.0, 30°C, EcDQD/SDH3, shikimate oxidation); 8.83 mM for 3-dehydroshikimate (pH 8.5, temperature not specified in the publication); 8.83 mM for 3-dehydroshikimate (pH 8.5, 30°C, EcDQD/SDH2, shikimate formation); 9.44 mM for 3-dehydroshikimate (pH 10.5, 30°C, EcDQD/SDH2, gallate formation); 23.1 mM for NADPH (pH 6.5, temperature not specified in the publication); 30.6 mM for 3-dehydroshikimate (pH 10.5, 30°C, EcDQD/SDH2, gallate formation)
kcat: 2.14 s-1 for 3-dehydroshikimate (pH 10.5, 30°C, EcDQD/SDH2, gallate formation); 2.87 s-1 for 3-dehydroshikimate (pH 10.5, 30°C, EcDQD/SDH2, gallate formation); 3.67 s-1 for 3-dehydroshikimate (pH 7.0, 30°C, EcDQD/SDH1, DQD activity); 27.6 s-1 for NADPH (pH 8.5, temperature not specified in the publication); 27.6 s-1 for NADPH (pH 8.5, 30°C, EcDQD/SDH1, shikimate formation); 30.9 s-1 for 3-dehydroshikimate (pH 7.0, 30°C, EcDQD/SDH1, DQD activity); 47 s-1 for 3-dehydroshikimate (pH 8.5, temperature not specified in the publication); 47 s-1 for 3-dehydroshikimate (pH 8.5, 30°C, EcDQD/SDH1, shikimate formation); 57.6 s-1 for 3-dehydroshikimate (pH 6.5, temperature not specified in the publication); 57.6 s-1 for 3-dehydroshikimate (pH 6.5, 30°C, EcDQD/SDH1, shikimate formation); 60.4 s-1 for 3-dehydroshikimate (pH 7.0, 30°C, EcDQD/SDH1, DQD activity); 70.2 s-1 for NADP+ (pH 9.0, temperature not specified in the publication); 70.2 s-1 for NADP+ (pH 9.0, 30°C, EcDQD/SDH1, shikimate oxidation); 74.1 s-1 for NADPH (pH 6.5, temperature not specified in the publication); 74.1 s-1 for NADPH (pH 6.5, 30°C, EcDQD/SDH1, shikimate formation); 80.7 s-1 for shikimate (pH 9.0, temperature not specified in the publication); 80.7 s-1 for shikimate (pH 9.0, 30°C, EcDQD/SDH1, shikimate oxidation); 135 s-1 for NADP+ (pH 9.0, temperature not specified in the publication); 135 s-1 for NADP+ (pH 9.0, 30°C, EcDQD/SDH1, shikimate oxidation); 146 s-1 for shikimate (pH 9.0, temperature not specified in the publication); 146 s-1 for shikimate (pH 9.0, 30°C, EcDQD/SDH1, shikimate oxidation); 307 s-1 for 3-dehydroshikimate (pH 6.5, temperature not specified in the publication); 307 s-1 for 3-dehydroshikimate (pH 6.5, 30°C, EcDQD/SDH1, shikimate formation); 389 s-1 for NADPH (pH 6.5, temperature not specified in the publication); 389 s-1 for NADPH (pH 6.5, 30°C, EcDQD/SDH1, shikimate formation); 755 s-1 for shikimate (pH 9.0, temperature not specified in the publication); 755 s-1 for shikimate (pH 9.0, 30°C, EcDQD/SDH1, shikimate oxidation); 792 s-1 for NADP+ (pH 9.0, temperature not specified in the publication); 792 s-1 for NADP+ (pH 9.0, 30°C, EcDQD/SDH1, shikimate oxidation)